Reaction: NADH (MNXM10) + glycolyl-CoA (MNXM1132260) + CO2 (MNXM13) = 3-hydroxypyruvate (MNXM392) + CoA (MNXM727276) + NAD(+) (MNXM8)
Mass and charge balanced.

The same reaction in each source database:
- MetaCyc: 3-hydroxypyruvate + coenzyme A + NAD+ => glycolyl-CoA + CO2 + NADH

Names: pyruvate dehydrogenase system
EC numbers: 1.2.1.104 (pyruvate dehydrogenase system)
Source identifiers: MetaCyc RXN-21229
MetaNetX MNXR192975
